Organisms with evidence: Arabidopsis thaliana
Source: MetaCyc

Steps:
1. S-adenosyl-L-methionine + L-selenomethionine => S-adenosyl-L-homocysteine + Se-methyl-Se-L-methionine (EC 2.1.1.12)
   enzyme: selenomethionine Se-methyltransferase, gene not recorded
   enzyme: selenomethionine Se-methyltransferase [Arabidopsis thaliana], encoded by MMT
2. Se-methyl-Se-L-methionine + H2O => dimethyl selenide + 2-oxobutanoate + ammonium + H+ (EC 4.4.1.11)
   no enzyme is linked to this step in the database

Genes (1): MMT

This is the pathway seleno-amino acid detoxification and volatilization I

Identifier: PWY-6931
Synonyms: Se volatilization I; Se-compound volatilization I; Se-amino acid detoxification and volatilization I; dimethyl selenide biosynthesis |
Pathway class: Seleno-Amino Acid Detoxification
Part of: superpathway of seleno-compound metabolism
Linked pathways: dimethyl selenide -> released as a volatile; L-selenomethionine -> seleno-amino acid biosynthesis (plants); hydrogen selenide -> selenate reduction
Expected taxonomic range: Viridiplantae
